isoliensinine
Mus musculus, Comparative Toxicogenomics Database, MeSH C499779

Isoliensinine results in decreased expression of mRNA:
- Bcl2, Bcl2l1, Mmp9 (PMID 26389520)

Isoliensinine results in decreased expression of protein:
- Bcl2, Bcl2l1, Mmp9 (PMID 26389520)

Isoliensinine results in increased activity of protein:
- Casp3 (PMID 26389520)

Isoliensinine results in decreased phosphorylation of protein:
- Rela (PMID 26389520)

Interactions in context:
- isoliensinine inhibits the reaction [RELA protein binds to BCL2 promoter] (PMID 26389520)
- isoliensinine inhibits the reaction [RELA protein binds to BCL2L1 promoter] (PMID 26389520)

Effects on cell and tissue processes:
- isoliensinine results in increased apoptotic process, in Liver, Cell Line, Tumor (PMID 26389520)
- isoliensinine results in decreased cell population proliferation, in Liver, Cell Line, Tumor (PMID 26389520)
